Pathway: L-leucine biosynthesis
Organism: Halalkalibacterium halodurans (strain ATCC BAA-125 / DSM 18197 / FERM 7344 / JCM 9153 / C-125) (Bacillus halodurans)

Class: Amino-acid biosynthesis

Sub-pathway: L-leucine from 3-methyl-2-oxobutanoate
Step 1 of 4: 2-isopropylmalate synthase, gene leuA (BH3058), UniProt Q9K8E8, EC 2.3.3.13
  3-methyl-2-oxobutanoate + acetyl-CoA + H2O = (2S)-2-isopropylmalate + CoA + H(+) [RHEA:21524]
  Cofactors: Mn(2+)
  Location: Cytoplasm
  Function: Catalyzes the condensation of the acetyl group of acetyl-CoA with 3-methyl-2-oxobutanoate (2-ketoisovalerate) to form 3-carboxy-3-hydroxy-4-methylpentanoate (2-isopropylmalate).
  Evidence for the pathway: by sequence model
Step 2 of 4: 3-isopropylmalate dehydratase large subunit, gene leuC (BH3056), UniProt Q9K8F0, EC 4.2.1.33
  (2R,3S)-3-isopropylmalate = (2S)-2-isopropylmalate [RHEA:32287]
  Cofactors: [4Fe-4S] cluster
  Evidence for the pathway: by sequence model
Step 2 of 4: 3-isopropylmalate dehydratase small subunit, gene leuD (BH3055), UniProt Q9K8F1, EC 4.2.1.33
  (2R,3S)-3-isopropylmalate = (2S)-2-isopropylmalate [RHEA:32287]
  Evidence for the pathway: by sequence model
Step 3 of 4: 3-isopropylmalate dehydrogenase, gene leuB (BH3057), UniProt Q9K8E9, EC 1.1.1.85
  (2R,3S)-3-isopropylmalate + NAD(+) = 4-methyl-2-oxopentanoate + CO2 + NADH [RHEA:32271]
  Cofactors: Mg(2+), Mn(2+)
  Location: Cytoplasm
  Function: Catalyzes the oxidation of 3-carboxy-2-hydroxy-4-methylpentanoate (3-isopropylmalate) to 3-carboxy-4-methyl-2-oxopentanoate. The product decarboxylates to 4-methyl-2 oxopentanoate.
  Evidence for the pathway: by sequence model
